ARL1: innate immunity interactions
Curated in InnateDB. Organism: Homo sapiens.

- LYL1 interacts with ARL1 (physical association; ARL1 dna). chromatin immunoprecipitation array, lymphocyte, chronic myeloid leukemia cell line, PMID 18160048
- RNF2 interacts with ARL1 (physical association). coimmunoprecipitation, epithelial cell, prostate gland, PMID 24457600; affinity chromatography technology, PMID 24457600